YHM2 (SGD:S000004854)
Organism: Saccharomyces cerevisiae S288C
Type: Gene Ontology causal activity model

Annotated activities:
- YHM2 has DNA binding [direct assay: PMID 9742088]
- YHM2 has citrate:2-oxoglutarate antiporter activity [direct assay: PMID 20371607]
- YHM2 acts in alpha-ketoglutarate transport [direct assay: PMID 20371607]
- YHM2 acts in mitochondrial citrate transmembrane transport [direct assay: PMID 20371607]
- YHM2 acts in tricarboxylic acid transport [direct assay: PMID 9559855]
Other statements:
- YHM2 (located in mitochondrial nucleoid) [direct assay: PMID 9742088]
- YHM2 (located in mitochondrion) [direct assay: PMID 20371607]